Larbat2016.1 - Modeling the diversion of primary carbon flux into secondary metabolism under variable nitrate and light or dark conditions (Base Model) (BioModels BIOMD0000000857)

Publication: PMID 27164436
Annotated as: GO:0005985, GO:0018958, GO:0005982

This is a global mathematical model describing metabolic partitioning of carbon resources in plants between growth and defense, as a function of nitrate fertilization. The model hinges on the dynamics of sucrose inflow/outflow properties.

Compartments: compartment (size 1) 

Species
- sucr: initial 0.7; CHEBI:17992
- EtrioseP: initial 8.06; NCIT:C49887; CHEBI:27137
- Ephe: initial 1e-05; NCIT:C49887; CHEBI:15882
- N: initial 5; CHEBI:17632
- starch: initial 0; CHEBI:28017
- Next: initial 500; CHEBI:17632; GO:0005576
- Enitrate: initial 0.075; CHEBI:17632; NCIT:C49887
- trioseP: initial 1.1; CHEBI:27137
- ECO2: initial 1; fixed; NCIT:C49887; CHEBI:16526
- Estarch: initial 0.0001; CHEBI:28017; NCIT:C49887

Reactions
1. Sucrose_Formation_TrioseP: trioseP => sucr
   modifier: EtrioseP (raises the rate)
   rate = compartment * Function_for_Sucrose_Formation_TrioseP(k4, EtrioseP, trioseP)
2. Sucrose_Consumption_Ephe: sucr => (nothing)
   modifier: Ephe (raises the rate)
   rate = compartment * Function_for_Sucrose_Consumption_Ephe(k9, sucr, Ephe, f_I_phe)
3. Sucrose_Consumption_PCF: sucr => (nothing)
   rate = compartment * Function_for_Sucrose_Consumption_PCF(k5, sucr, f_act_pcf)
4. Sucrose_Consumption_PCF_Lignin: sucr => (nothing)
   rate = compartment * Function_for_Sucrose_Consumption_PCF_Lignin(k14, k15, sucr)
5. Sucrose_Formation_Starch: starch => sucr
   modifier: Estarch (raises the rate)
   rate = compartment * Function_for_Sucrose_Formation_Starch(k37, starch, Estarch)
6. EtrioseP_Formation_Constant: (nothing) => EtrioseP
   rate = compartment * Constant_flux__irreversible(k1)
7. EtrioseP_Consumption_Sucrose: EtrioseP => (nothing)
   modifier: sucr (raises the rate)
   rate = compartment * Function_for_EtrioseP_Consumption_Sucrose(k2, sucr, EtrioseP, k3)
8. Ephe_Formation_Sucrose: (nothing) => Ephe
   modifier: sucr (raises the rate)
   rate = compartment * Function_for_Ephe_Formation_Sucrose(k6, sucr, f_I_E_phe_outfl)
9. Ephe_Consumption: Ephe => (nothing)
   rate = compartment * Henri_Michaelis_Menten__irreversible(Ephe, k8, k7)
10. N_Formation: (nothing) => N
   modifiers: Next (raises the rate), Enitrate (raises the rate)
   rate = compartment * Function_for_N_Formation(k11, Next, Enitrate)
11. N_Consumption: N => (nothing)
   rate = compartment * k12 * N
12. Next_Consumption: Next => (nothing)
   modifier: Enitrate (raises the rate)
   rate = compartment * Function_for_Next_Consumption(g, k11, Next, Enitrate)
13. Starch_Formation: trioseP => starch
   rate = compartment * k10 * trioseP
14. Enitrate_Formation: (nothing) => Enitrate
   rate = compartment * Constant_flux__irreversible(k26)
15. Enitrate_Consumption: Enitrate => (nothing)
   modifier: N (raises the rate)
   rate = compartment * Function_for_Enitrate_Consumption(k27, N, Enitrate, k28)
16. TrioseP_Formation: (nothing) => trioseP
   modifier: ECO2 (raises the rate)
   rate = compartment * Function_for_TrioseP_Formation(k29, f_act_trioseP, ECO2)
   PMID 27164436
17. ECO2_Formation: (nothing) => ECO2
   rate = compartment * Constant_flux__irreversible(k30)
18. ECO2_Consumption: ECO2 => (nothing)
   modifier: trioseP
   rate = compartment * Function_for_ECO2_Consumption(k31, trioseP, ECO2, k32)
19. Estarch_Formation: (nothing) => Estarch
   rate = compartment * Constant_flux__irreversible(k34)
20. Estarch_Consumption: Estarch => (nothing)
   modifier: sucr (raises the rate)
   rate = compartment * Function_for_Estarch_Consumption(k35, sucr, Estarch, k36)

Rules and equations
- f_act_pcf = N / (k13 + N)
- f_I_E_phe_outfl = k39 / (k39 + N)
- f_act_trioseP = N / (k33 + N)
- f_I_phe = k38 / (k38 + N)

Functions
- Constant_flux__irreversible(v) = v
- Henri_Michaelis_Menten__irreversible(substrate, Km, V) = V * substrate / (Km + substrate)
- Function_for_Sucrose_Consumption_Ephe(k9, sucr, Ephe, f_I_phe) = k9 * sucr * Ephe * f_I_phe
- Function_for_Sucrose_Consumption_PCF_Lignin(k14, k15, sucr) = (k14 + k15) * sucr
- Function_for_Sucrose_Formation_Starch(k37, starch, Estarch) = k37 * starch * Estarch
- Function_for_Sucrose_Formation_TrioseP(k4, EtrioseP, trioseP) = k4 * EtrioseP * trioseP
- Function_for_EtrioseP_Consumption_Sucrose(k2, sucr, EtrioseP, k3) = k2 * sucr * EtrioseP / (k3 + EtrioseP)
- Function_for_Sucrose_Consumption_PCF(k5, sucr, f_act_pcf) = k5 * sucr * f_act_pcf
- Function_for_Next_Consumption(g, k11, Next, Enitrate) = g * k11 * Next * Enitrate
- Function_for_TrioseP_Formation(k29, f_act_trioseP, ECO2) = k29 * f_act_trioseP * ECO2
- Function_for_Enitrate_Consumption(k27, N, Enitrate, k28) = k27 * N * Enitrate / (k28 + Enitrate)
- Function_for_ECO2_Consumption(k31, trioseP, ECO2, k32) = k31 * trioseP * ECO2 / (k32 + ECO2)
- Function_for_N_Formation(k11, Next, Enitrate) = k11 * Next * Enitrate
- Function_for_Estarch_Consumption(k35, sucr, Estarch, k36) = k35 * sucr * Estarch / (k36 + Estarch)
- Function_for_Ephe_Formation_Sucrose(k6, sucr, f_I_E_phe_outfl) = k6 * sucr * f_I_E_phe_outfl

Parameters
k1 = 1; k2 = 1; k3 = 1e-05; k4 = 1; k5 = 8; k6 = 10; k7 = 9.8; k8 = 1e-06; k9 = 1; k10 = 10; k11 = 0.2; k12 = 1.5
k13 = 1; k14 = 0.2; k15 = 0.2; k26 = 0.5; k27 = 0.1; k28 = 1e-06; k29 = 10.1; k30 = 0; k31 = 0; k32 = 1e-05; k33 = 1e-11; k34 = 9.8
k35 = 10; k36 = 0.0001; k37 = 0.1; k38 = 0.2; k39 = 1000; g = 1